# GLI3-SUFU complex
Organism: Homo sapiens
Complex Portal accession: CPX-150
Also called: SUFU-GLI1 complex
Assembly: Heterodimer

Transcriptional modulator complex, the formation of which regulates the activity of GLI transcription factors. Role as a negative regulator of the hedgehog-signalling network and plays a fundamental role in the control of development, cell proliferation and differentiation.

Properties: GLI binding causes major conformational changes in SUFU, stabilizing SUFU in a "closed" state. The "open" conformation of SUFU is promoted by Hedgehog signalling, when it dissociates from GLI.

Gene Ontology: regulation of DNA-templated transcription (GO:0006355); GLI-SUFU complex (GO:1990788)

Components:
1. GLI3 (Transcription activator GLI3, UniProt P10071), 1 copy
2. SUFU (Suppressor of fused homolog, UniProt Q9UMX1), 1 copy

Reactome: R-HSA-5610526, R-HSA-5610581, R-HSA-5610587, R-HSA-5610595, R-HSA-5610542
Evidence: physical interaction evidence used in manual assertion (ECO:0000353); intact:EBI-10169921